One subsystem of Immanuel2024 - Bacillus subtilis Levan Biosynthesis (BioModels MODEL2504110001), a genome-scale metabolic model of Bacillus subtilis: 196 reactions and 154 genes (part 2 of 2).

- H2O + Imidazole 4 acetaldehyde + NAD+ => 2 H + Imidazole 4 acetate + Nicotinamide adenine dinucleotide reduced in the cytoplasm or Unknown. aldehyde dehydrogenase NAD (EC 1.2.1.3), encoded by BG12582 or BG11355 or BG11903.
- H2O + NAD+ + Propanal => 2 H + Nicotinamide adenine dinucleotide reduced + Propionate in the cytoplasm or Unknown. aldehyde dehydrogenase propanal NAD, encoded by BG11355 or BG11903 or BG12582.
- Aminoacetaldehyde + H2O + NAD+ => Glycine + H + Nicotinamide adenine dinucleotide reduced in the cytoplasm or Unknown. aldehyde dehydrogenase aminoacetaldehyde NAD, encoded by BG11903 or BG11355 or BG12582.
- D_Glucurone + 2 H2O + NAD+ => D_Glucarate + 3 H + Nicotinamide adenine dinucleotide reduced in the cytoplasm or Unknown. aldehyde dehydrogenase D Glucuronolactone NADH (EC 1.2.1.3), encoded by BG11355 or BG12582 or BG11903.
- D_Glucarate => 5 Dehydro 4 deoxy D glucarate + H2O in the cytoplasm or Unknown. glucarate dehydratase (EC 4.2.1.40), encoded by BG11161.
- 5 Dehydro 4 deoxy D glucarate + H => 2 5 Dioxopentanoate + CO2 + H2O in the cytoplasm or Unknown. 5 dehydro 4 deoxyglucarate dehydratase, encoded by BG11158.
- 5 Dehydro 4 deoxy D glucarate => 2 Hydroxy 3 oxopropanoate + Pyruvate in the cytoplasm or Unknown. 5 dehydro 4 deoxyglucarate aldolase (EC 4.1.2.20), no gene assigned.
- Butanal + H2O + NAD+ => Butyrate + 2 H + Nicotinamide adenine dinucleotide reduced in the cytoplasm or Unknown. aldehyde dehydrogenase butanal NAD, encoded by BG11355 or BG11903 or BG12582.
- H2O + S Methylmalonate semialdehyde + NAD+ => 2 H + Methylmalonate + Nicotinamide adenine dinucleotide reduced in the cytoplasm or Unknown. aldehyde dehydrogenase methylmalonate semialdehyde NAD, encoded by BG11355 or BG11903 or BG12582.
- H2O + NAD+ + pentanal => 2 H + Nicotinamide adenine dinucleotide reduced + Pentanoate in the cytoplasm or Unknown. aldehyde dehydrogenase pentanal NAD (EC 1.2.1.19, 1.2.1.24, 1.2.1.3), encoded by BG11355 or BG11903 or BG12582.
- H2O + hexanal + NAD+ => 2 H + Hexanoate + Nicotinamide adenine dinucleotide reduced in the cytoplasm or Unknown. aldehyde dehydrogenase hexanal NAD (EC 1.2.1.3, 1.2.1.36, 1.2.1.48), encoded by BG11355 or BG11903 or BG12582.
- H2O + heptanal + NAD+ => 2 H + heptanoate + Nicotinamide adenine dinucleotide reduced in the cytoplasm or Unknown. aldehyde dehydrogenase heptanal NAD, encoded by BG11355 or BG11903 or BG12582.
- H2O + NAD+ + octanal => 2 H + Nicotinamide adenine dinucleotide reduced + octanoate in the cytoplasm or Unknown. aldehyde dehydrogenase octanal NAD (EC 1.2.1.3), encoded by BG11355 or BG12582 or BG11903.
- H2O + NAD+ + nonanal => 2 H + Nicotinamide adenine dinucleotide reduced + Nonanoate in the cytoplasm or Unknown. aldehyde dehydrogenase nonanal NAD, encoded by BG11355 or BG11903 or BG12582.
- D_Altronate => 2 Dehydro 3 deoxy D gluconate + H2O in the cytoplasm or Unknown. altronate hydrolase (EC 4.2.1.7), encoded by BG13213.
- 2 Dehydro 3 deoxy D gluconate + ATP => 2 Dehydro 3 deoxy D gluconate 6 phosphate + ADP + H in the cytoplasm or Unknown. 2 dehydro 3 deoxygluconokinase (EC 2.7.1.178, 2.7.1.45), encoded by BG11397.
- 2 Dehydro 3 deoxy D gluconate 6 phosphate => Glyceraldehyde 3 phosphate + Pyruvate in the cytoplasm or Unknown. 2 dehydro 3 deoxy phosphogluconate aldolase (EC 4.1.2.14, 4.1.2.55), encoded by BG11396.
- D_Arabinose <=> D_Ribulose in the cytoplasm or Unknown. arabinose isomerase, no gene assigned.
- ATP + D_Ribulose => ADP + H + D Ribulose 5 phosphate in the cytoplasm or Unknown. D ribulokinase, encoded by BG11905.
- L_Arabinose + H + Nicotinamide adenine dinucleotide phosphate reduced <=> L_Arabinitol + NADP+ in the cytoplasm or Unknown. arabinose reductase (EC 1.1.1.2, 1.1.1.21), encoded by BG13826 or BG14096.
- L_Arabinose <=> L_Ribulose in the cytoplasm or Unknown. L arabinose isomerase (EC 5.3.1.4, 5.3.1.5), encoded by BG11904.
- ATP + L_Ribulose => ADP + H + L Ribulose 5 phosphate in the cytoplasm or Unknown. L ribulokinase L ribulose, encoded by BG11905.
- cellobiose + H2O => 2 D_Glucose in the extracellular. beta glucosidase cellobiose, encoded by BG10935.
- H2O + alpha Methyl D glucoside => D_Glucose + Methanol in the extracellular. beta glucosidase methyl alpha D glucoside, encoded by BG10935.
- H2O + beta_Methylglucoside => D_Glucose + Methanol in the extracellular. beta glucosidase, encoded by BG10935.
- 4 cytidine 5 diphospho 2 C methyl D erythritol + ATP => 2 phospho 4 cytidine 5 diphospho 2 C methyl D erythritol + ADP + H in the cytoplasm or Unknown. 4 cytidine 5 diphospho 2 C methyl D erythritol kinase (EC 2.7.1.148), encoded by BG10109.
- 5 Dehydro 4 deoxy D glucuronate <=> 4S 4 6 Dihydroxy 2 5 dioxohexanoate in the cytoplasm or Unknown. 5 Dehydro 4 deoxy D glucuronate ketol isomerase, encoded by BG11401.
- 4S 4 6 Dihydroxy 2 5 dioxohexanoate + H + Nicotinamide adenine dinucleotide reduced => 2 Dehydro 3 deoxy D gluconate + NAD+ in the cytoplasm or Unknown. 2 dehydro 3 deoxy D gluconate 5 dehydrogenase, encoded by BG11400.
- ATP + Deoxyribose <=> 2 Deoxy D ribose 5 phosphate + ADP + H in the cytoplasm or Unknown. Deoxyribokinase, encoded by BG10877.
- Ethanolamine => Acetaldehyde + Ammonium in the cytoplasm or Unknown. ethanolamine ammonia lyase (EC 4.3.1.7), no gene assigned.
- ATP + D Fructose 1 phosphate => ADP + D Fructose 1 6 bisphosphate + H in the cytoplasm or Unknown. fructose 1 phosphate kinase, encoded by BG12588.
- H2O + Sucrose 6 phosphate => D_Fructose + D Glucose 6 phosphate in the cytoplasm or Unknown. beta fructofuranosidase (EC 3.2.1.26), encoded by BG10596.
- ATP + D_Fructose => ADP + D Fructose 6 phosphate + H in the cytoplasm or Unknown. fructokinase, encoded by BG12796 or BG12195.
- D_Glucose <=> D_Fructose in the cytoplasm or Unknown. xylose isomerase (EC 5.3.1.5), encoded by BG10806.
- Formamide + H2O => Formate + Ammonium in the cytoplasm or Unknown. formamidase (EC 3.5.1.49), no gene assigned.
- D_Galactarate => 5 Dehydro 4 deoxy D glucarate + H2O in the cytoplasm or Unknown. galactarate dehydratase (EC 4.2.1.42), encoded by BG11163.
- Galactomannan + H2O => D_Galactose in the cytoplasm or Unknown. a galactosidase galactomannan (EC 3.2.1.22), encoded by BG12615.
- ATP + D_Galactose => ADP + alpha D Galactose 1 phosphate + H in the cytoplasm or Unknown. galactokinase, encoded by BG10581.
- alpha D Galactose 1 phosphate + H + UTP <=> Diphosphate + UDPgalactose in the cytoplasm or Unknown. galactose 1 phosphate uridylyltransferase (EC 2.7.7.10, 2.7.7.64), encoded by BG10582.
- UDPglucose <=> UDPgalactose in the cytoplasm or Unknown. UDPglucose 4 epimerase (EC 5.1.3.2), encoded by BG11837.
- Galactose_oligosaccharide + H2O => D_Galactose in the cytoplasm or Unknown. a galactosidase galactose oligosaccharides (EC 3.2.1.22), encoded by BG12615.
- H2O + Stachyose => D_Galactose + Raffinose in the cytoplasm or Unknown. a galactosidase stachyose (EC 3.2.1.22, 3.2.1.26), encoded by BG12615.
- H2O + Raffinose => D_Fructose + Melibiose in the cytoplasm or Unknown. invertase cytoplasmic, encoded by BG10596.
- H2O + Melibiose => D_Galactose + D_Glucose in the cytoplasm or Unknown. a galactosidase melibiose (EC 3.2.1.22), encoded by BG12615.
- D_Glucose + NAD+ => D Glucono 1 5 lactone + H + Nicotinamide adenine dinucleotide reduced in the cytoplasm or Unknown. glucose 1 dehydrogenase NAD (EC 1.1.1.118, 1.1.1.121), encoded by BG10545.
- ATP + D_Glucose => ADP + D Glucose 6 phosphate + H in the cytoplasm or Unknown. hexokinase D glucoseATP (EC 2.7.1.1, 2.7.1.2), encoded by BG11685.
- 1 4 alpha D Glucan => Glycogen C6H10O5 in the cytoplasm or Unknown. 1 4 alpha glucan branching enzyme, encoded by BG10907.
- Glycogen C6H10O5 + Phosphate => D Glucose 1 phosphate in the cytoplasm or Unknown. glycogen phosphorylase, encoded by BG10911.
- 2 D Glucose 1 phosphate => D Glucose 1 6 bisphosphate + D_Glucose in the cytoplasm or Unknown. glucose 1 phosphate phosphodismutase, encoded by BG12422.
- ATP + D Glucose 1 phosphate + H <=> ADPglucose + Diphosphate in the cytoplasm or Unknown. glucose 1 phosphate adenylyltransferase, encoded by BG10908 or BG10909.
- ADPglucose => ADP + Glycogen C6H10O5 + H in the cytoplasm or Unknown. glycogen synthase ADPGlc (EC 2.4.1.21), encoded by BG10910.
- Glycolaldehyde + H2O + NAD+ => Glycolate + 2 H + Nicotinamide adenine dinucleotide reduced in the cytoplasm or Unknown. Glycolaldehyde dehydrogenase (EC 1.2.1.21), encoded by BG11903 or BG11355 or BG12582.
- Glycolate + O2 => Glyoxylate + Hydrogen_peroxide in the cytoplasm or Unknown. glycolate oxidase, encoded by BG12320.
- Glyoxylate + H2O + NAD+ => 2 H + Nicotinamide adenine dinucleotide reduced + Oxalate in the cytoplasm or Unknown. aldehyde dehydrogenase glyoxylate NAD, encoded by BG12582 or BG11903 or BG11355.
- 4.7081e-06 PM_OXADC + H + Oxalate => CO2 + Formate in the cytoplasm or Unknown. oxalate decarboxylase (EC 4.1.1.2), encoded by BG14148 or BG13484.
- 2 Glyoxylate + H => 2 Hydroxy 3 oxopropanoate + CO2 in the cytoplasm or Unknown. glyoxalate carboligase (EC 4.1.1.47), encoded by BG12063.
- H2O + 2 H + Ureidoglycolate <=> CO2 + Glyoxylate + 2 Ammonium in the cytoplasm or Unknown. Ureidoglycolate hydrolase, no gene assigned.
- Galactitol 1 phosphate + NAD+ <=> H + Nicotinamide adenine dinucleotide reduced + D Tagatose 6 phosphate in the cytoplasm or Unknown. Galactitol 1 phosphate dehydrogenase (EC 1.1.1.251, 1.1.1.), encoded by BG13207.
- ATP + D Tagatose 6 phosphate => ADP + H + D Tagatose 1 6 biphosphate in the cytoplasm or Unknown. Phosphofructokinase (EC 2.7.1.11, 2.7.1.144, 2.7.1.56), encoded by BG12644.
- D_Glucuronate <=> D_Fructuronate in the cytoplasm or Unknown. glucuronate isomerase D glucuronate (EC 5.3.1.12), encoded by BG13204.
- D_Mannonate + NAD+ <=> D_Fructuronate + H + Nicotinamide adenine dinucleotide reduced in the cytoplasm or Unknown. Mannonate oxidoreductase (EC 1.1.1.57), no gene assigned.
- D_Galacturonate <=> D_Tagaturonate in the cytoplasm or Unknown. glucuronate isomerase D galacturonate (EC 5.3.1.12), encoded by BG13204.
- D_Altronate + NAD+ <=> H + Nicotinamide adenine dinucleotide reduced + D_Tagaturonate in the cytoplasm or Unknown. tagaturonate reductase, encoded by BG13212.
- Sucrose <=> Palatinose in the cytoplasm or Unknown. isomaltulose synthase (EC 5.4.99.11), no gene assigned.
- alpha L Arabinan + 3 H2O => 3 L_Arabinose in the extracellular. alpha N arabinofuranosidase, encoded by BG11900 or BG11985.
- H2O + Lactose => D_Galactose + D_Glucose in the cytoplasm or Unknown. lactase (EC 3.2.1.108, 3.2.1.23), encoded by BG12439.
- H2O + Maltose 6 phosphate => D Glucose 6 phosphate + D_Glucose in the cytoplasm or Unknown. maltose 6 phosphate glucosidase (EC 3.2.1.122), encoded by BG11839.
- D_Malate + NAD+ => CO2 + Nicotinamide adenine dinucleotide reduced + Pyruvate in the cytoplasm or Unknown. D malate dehydrogenase NAD, encoded by BG11222.
- H2O + 1D myo Inositol 1 phosphate => myo_Inositol + Phosphate in the cytoplasm or Unknown. myo inositol 1 phosphatase (EC 3.1.3.25), encoded by BG11818.
- myo_Inositol + NAD+ => 2_Inosose + H + Nicotinamide adenine dinucleotide reduced in the cytoplasm or Unknown. inositol 2 dehydrogenase (EC 1.1.1.18), encoded by BG10669.
- 2_Inosose + ATP => ADP + Dihydroxyacetone_phosphate + 2 H + Malonate_semialdehyde in the cytoplasm or Unknown. inositol catabolic reactions lumped, encoded by BG11125 and BG11118 and BG11119 and BG11120 and BG11121.
- H2O + Maltoheptaose => D_Glucose + Maltohexaose in the cytoplasm or Unknown. Maltodextrin glucosidase maltoheptaose (EC 3.2.1.20), encoded by BG12421.
- H2O + Maltohexaose => D_Glucose + Maltopentaose in the cytoplasm or Unknown. Maltodextrin glucosidase maltohexaose (EC 3.2.1.20), encoded by BG12421.
- H2O + Maltopentaose => D_Glucose + Maltotetraose in the cytoplasm or Unknown. Maltodextrin glucosidase maltopentaose (EC 3.2.1.20, 3.2.1.74), encoded by BG12421.
- H2O + Maltotetraose => D_Glucose + Maltotriose in the cytoplasm or Unknown. Maltodextrin glucosidase maltotetraose, encoded by BG12421.
- H2O + Maltotriose => D_Glucose + Maltose in the cytoplasm or Unknown. Maltodextrin glucosidase maltotriose (EC 3.2.1.20), encoded by BG12421.
- H2O + Maltose => 2 D_Glucose in the cytoplasm or Unknown. alpha glucosidase (EC 3.2.1.20), encoded by BG12421.
- Maltose + Phosphate => beta D Glucose 1 phosphate + D_Glucose in the cytoplasm or Unknown. maltose phosphorylase (EC 2.4.1.8), encoded by BG12420.
- Dextrin + 2 H2O => 2 D_Glucose in the cytoplasm or Unknown. Maltodextrin glucosidase dextrin, encoded by BG12421.
- H2O + Isomaltose => 2 D_Glucose in the cytoplasm or Unknown. Maltodextrin glucosidase isomaltose (EC 3.2.1.10), encoded by BG12421.
- D_Mannonate => 2 Dehydro 3 deoxy D gluconate + H2O in the cytoplasm or Unknown. D mannonate hydrolyase (EC 4.2.1.8), encoded by BG13208.
- 6 Phospho beta D glucosyl 1 4 D glucose + H2O => D Glucose 6 phosphate + D_Glucose in the cytoplasm or Unknown. 6 phospho beta glucosidase, encoded by BG11350 or BG11203.
- 2_Phosphoglycolate + H2O => Glycolate + Phosphate in the cytoplasm or Unknown. phosphoglycolate phosphatase (EC 3.1.3.18), encoded by BG11601.
- H2O + myo Inositol hexakisphosphate => 1D myo inositol 1 3 4 5 6 pentakisphosphate + Phosphate in the cytoplasm or Unknown. 3 phytase, encoded by BG11198.
- D Mannose 1 phosphate <=> D Mannose 6 phosphate in the cytoplasm or Unknown. phosphomannomutase (EC 5.4.2.8), encoded by BG10189.
- O2 + Quercetin => 2_Protocatechoylphloroglucinolcarboxylate + Carbon_monoxide in the cytoplasm or Unknown. quercetin 2 3 dioxygenase (EC 1.13.11.24), encoded by BG11109.
- L_Rhamnose <=> L_Rhamnulose in the cytoplasm or Unknown. L rhamnose isomerase (EC 5.3.1.14), encoded by BG12387.
- ATP + L_Rhamnulose => ADP + H + L Rhamnulose 1 phosphate in the cytoplasm or Unknown. rhamnulokinase (EC 2.7.1.5), encoded by BG12385.
- H2O + Salicin 6 phosphate => 2 Hydroxymethyl phenol + D Glucose 6 phosphate in the cytoplasm or Unknown. Salicin 6 phosphate glucohydrolase (EC 3.2.1.86), encoded by BG11350 or BG11203.
- NAD+ + D_Sorbitol => D_Fructose + H + Nicotinamide adenine dinucleotide reduced in the cytoplasm or Unknown. D sorbitol dehydrogenase, encoded by BG10177.
- FAD + D_Sorbitol <=> FADH2 + L_Sorbose in the cytoplasm or Unknown. D sorbitol dehydrogenase (EC 1.1.99.21), no gene assigned.
- FADH2 [cytoplasm or Unknown] + 2 H [extracellular] + Menaquinone_7 [cytoplasm or Unknown] => FAD [cytoplasm or Unknown] + 2 H [cytoplasm or Unknown] + Menaquinol_7 [cytoplasm or Unknown]. succinate dehydrogenase, encoded by BG10351 and BG10352 and BG10353.
- H2O + Sucrose => D_Fructose + D_Glucose in the cytoplasm or Unknown. alpha glucoside glucohydrolase, encoded by BG12421.
- H + L_tartarate => CO2 + R Glycerate in the cytoplasm or Unknown. Tartrate decarboxylase (EC 4.1.1.73), encoded by BG11222.
- NAD+ + L_tartarate <=> H + Nicotinamide adenine dinucleotide reduced + Oxaloglycolate in the cytoplasm or Unknown. tartrate dehydrogenase (EC 1.1.1.93), encoded by BG11222.
- NAD+ + meso Tartaric acid <=> H + Nicotinamide adenine dinucleotide reduced + Oxaloglycolate in the cytoplasm or Unknown. tartrate dehydrogenase (EC 1.1.1.93), encoded by BG11222.
- H2O + alpha alpha Trehalose 6 phosphate => D Glucose 6 phosphate + D_Glucose in the cytoplasm or Unknown. trehalose 6 phosphate hydrolase (EC 3.2.1.122, 3.2.1.93), encoded by BG11010.
- UDP N acetyl D glucosamine <=> UDP N acetyl D mannosamine in the cytoplasm or Unknown. UDP N acetylglucosamine 2 epimerase (EC 5.1.3.14), encoded by BG10403.
- H2O + UDP N acetyl D glucosamine <=> N Acetyl D mannosamine + H + UDP in the cytoplasm or Unknown. UDP N acetyl D glucosamine 2 epimerase Hydrolysis (EC 3.2.1.183, 5.1.3.14, 5.1.3.7), encoded by BG10403.
- UDP N acetyl D glucosamine => UDP N acetyl D galactosamine in the cytoplasm or Unknown. UDP N acetylglucosamine 4 epimerase (EC 5.1.3.2, 5.1.3.7), encoded by BG13829 or BG11837.
- 1 4 beta D Xylan + H2O => D_Xylose in the cytoplasm or Unknown. xylan 1 4 beta xylosidase, encoded by BG11985.
- D_Xylose <=> D_Xylulose in the cytoplasm or Unknown. xylose isomerase (EC 5.3.1.5), encoded by BG10806.
- ATP + D_Xylulose => ADP + H + D Xylulose 5 phosphate in the cytoplasm or Unknown. xylulokinase (EC 2.7.1.17), encoded by BG10807.

Subsystem: Carbohydrates and related molecules